Type: protein
Organism: Homo sapiens

Curated causal relations that act on it:
ADAM10 (Disintegrin and metalloproteinase domain-containing protein 10) up-regulates the activity of [this protein] by cleavage.
  Evidence (PMID 26284334; Homo sapiens): Like ADAM17, ADAM10 has also been implicated in the activation of specific EGFR ligands, especially [this protein] and betacellulin

SLC34A2 (Sodium-dependent phosphate transport protein 2B) down-regulates [this protein] (indirect).
  Evidence (PMID 11171583; Homo sapiens, CACO-2 cell, lung): In vivo and in vitro studies showed that [this protein] treatment decreased intestinal napi-iib mrna abundance by _50%, suggesting possible transcriptional regulation.

Regulated entity: EGF
Identifier: P01133
Protein name: Pro-epidermal growth factor